MNXR163703: lipid-IVB hydroxyacylhydrolase

Reaction: (3R)-hydroxytetradecanoate + Deacyl-lipid IVB = 3 H(+) + lipid IVB (E. coli) + H2O
Mass and charge balanced.
EC numbers: 3.1.1.-; 3.1.1.M24

The same reaction in each source database:
- KEGG R12198 (lipid-IVB hydroxyacylhydrolase): Lipid IVB + H2O <=> Deacyl-lipid IVB + (R)-3-Hydroxymyristic acid
- MetaCyc RXN1R65-47: lipid IVB + H2O => 3-O-deacyl-lipid IVB + (3R)-hydroxymyristate + H+
